MNXR157664: Galactolipid galactosyltransferase(16:1(9Z)/16:0)

Reaction: 1,2-Diacyl-sn-glycerol(18:1(9Z)/16:3(6Z,9Z,12Z)) + Digalactosyl-diacylglycerol(16:1(9Z)/16:0) = 1,2-Diacyl-3-O-galactosyl-sn-glycerol(16:1(9Z)/16:0) + 1,2-Diacyl-3-O-galactosyl-sn-glycerol(18:1(9Z)/16:3(6Z,9Z,12Z))
Not balanced or not checked.
Compounds:
- 1,2-Diacyl-sn-glycerol(18:1(9Z)/16:3(6Z,9Z,12Z)) (MNXM1091543; biggM:12dgr1819Z163n4)
- Digalactosyl-diacylglycerol(16:1(9Z)/16:0) (MNXM1092839; biggM:dgdg1619Z160)
- 1,2-Diacyl-3-O-galactosyl-sn-glycerol(16:1(9Z)/16:0) (MNXM1093366; biggM:mgdg1619Z160)
- 1,2-Diacyl-3-O-galactosyl-sn-glycerol(18:1(9Z)/16:3(6Z,9Z,12Z)) (MNXM1093375; biggM:mgdg1819Z163n4)

The same reaction in each source database:
- BiGG GGGT_HDE_PALM_15_h (Galactolipid galactosyltransferase(16:1(9Z)/16:0)): Digalactosyl-diacylglycerol(16:1(9Z)/16:0) + 1,2-Diacyl-sn-glycerol(18:1(9Z)/16:3(6Z,9Z,12Z)) = 1,2-Diacyl-3-O-galactosyl-sn-glycerol(16:1(9Z)/16:0) + 1,2-Diacyl-3-O-galactosyl-sn-glycerol(18:1(9Z)/16:3(6Z,9Z,12Z))
